RHEA:59588: carnosine synthase

Enzyme classification: EC 6.3.2.11, carnosine synthase
Equation: beta-alanine + L-ornithine + ATP = beta-alanyl-L-ornithine + ADP + phosphate + H(+)
Left side:
- beta-alanine [β-alanine zwitterion]: CHEBI:57966; formula C3H7NO2, charge 0; SMILES [NH3+]CCC(=O)[O-]
- L-ornithine [L-ornithinium(1+)]: CHEBI:46911; formula C5H13N2O2, charge 1; SMILES [NH3+]CCC[C@H]([NH3+])C(=O)[O-]
- ATP [ATP(4−)]: CHEBI:30616; formula C10H12N5O13P3, charge -4; SMILES Nc1ncnc2c1ncn2[C@@H]1O[C@H](COP(=O)([O-])OP(=O)([O-])OP(=O)([O-])[O-])[C@@H](O)[C@H]1O
Right side:
- beta-alanyl-L-ornithine [β-alanyl-L-ornithine(1+)]: CHEBI:143162; formula C8H18N3O3, charge 1; SMILES [NH3+]CCC[C@H](NC(=O)CC[NH3+])C(=O)[O-]
- ADP [ADP(3−)]: CHEBI:456216; formula C10H12N5O10P2, charge -3; SMILES Nc1ncnc2c1ncn2[C@@H]1O[C@H](COP(=O)([O-])OP(=O)([O-])[O-])[C@@H](O)[C@H]1O
- phosphate [hydrogenphosphate]: CHEBI:43474; formula HO4P, charge -2; SMILES O=P([O-])([O-])O
- H(+) [hydron]: CHEBI:15378; formula H, charge 1; SMILES [H+]
Reaction SMILES (left to right): [NH3+]CCC(=O)[O-].[NH3+]CCC[C@H]([NH3+])C(=O)[O-].NC1=NC=NC2=C1N=CN2[C@@H]1O[C@H](COP(=O)([O-])OP(=O)([O-])OP(=O)([O-])[O-])[C@@H](O)[C@H]1O>>[NH3+]CCC[C@H](NC(=O)CC[NH3+])C(=O)[O-].NC1=NC=NC2=C1N=CN2[C@@H]1O[C@H](COP(=O)([O-])OP(=O)([O-])[O-])[C@@H](O)[C@H]1O.O=P([O-])([O-])O.[H+]
Status: approved, chemically balanced.
Gene Ontology function: GO:0047730 carnosine synthase activity
Comment: Side reaction of carnosine synthase

Literature: PMID:29484990, PMID:20097752
